Pathway: glycolysis
Organism: Streptococcus thermophilus

Class: Carbohydrate degradation

Sub-pathway: D-glyceraldehyde 3-phosphate and glycerone phosphate from D-glucose
Step 3 of 4: ATP-dependent 6-phosphofructokinase, gene pfkA, UniProt Q9L9E3, EC 2.7.1.11
  beta-D-fructose 6-phosphate + ATP = beta-D-fructose 1,6-bisphosphate + ADP + H(+) [RHEA:16109]
  Cofactors: Mg(2+)
  Regulation: Allosterically activated by ADP and other diphosphonucleosides, and allosterically inhibited by phosphoenolpyruvate.
  Location: Cytoplasm
  Evidence for the pathway: by sequence model

Sub-pathway: pyruvate from D-glyceraldehyde 3-phosphate
Step 4 of 5: Enolase, gene eno, UniProt O52191, EC 4.2.1.11
  (2R)-2-phosphoglycerate = phosphoenolpyruvate + H2O [RHEA:10164]
  Cofactors: Mg(2+)
  Location: Cytoplasm. Secreted. Cell surface
  Evidence for the pathway: by sequence model
